One subsystem of Sco-GEM, a genome-scale metabolic model of Streptomyces coelicolor A3(2): 1 reaction and 4 genes.
The model file names no subsystems; reactions are grouped by the subsystem or pathway that their identifiers have in BiGG, VMH, KEGG or MetaCyc, so a group may be only a fragment of its pathway.

1. S-sulfolactate dehydrogenase, EC 1.1.1.310
   NAD+ + (2S)-3-sulfolactate ⇌ 3-sulfopyruvate + H+ + NADH  (cytoplasm)
   Genes: G_SCO0348 [SCO0348] or G_SCO0663 [SCO0663] or G_SCO2696 [SCO2696] or SCO3478

Subsystem: sulfolactate degradation I